CATIFA syndrome
KEGG disease H02478
Category: Congenital malformation

CATIFA syndrome is a novel autosomal recessive syndrome characterized by cleft lip, cataract, tooth abnormality, intellectual disability, facial dysmorphism, and ADHD. It has been reported that mutations in RIC1 cause CATIFA syndrome. RIC1 is an essential component of the procollagen secretory pathway.

Genes:
  RIC1 (RIC1 partner of RAB6A GEF complex)

Classification:
  Human diseases in ICD-11 classification > 20 Developmental anomalies > Multiple developmental anomalies or syndromes > LD2F  Syndromes with multiple structural anomalies, without predominant body system involvement

Cross-references:
  ICD-11: LD2F.1Y
  OMIM: 618761

References:
  Patel N et al. Novel phenotypes and loci identified through clinical genomics approaches to pediatric cataract. Hum Genet 136:205-225 (2017) doi:10.1007/s00439-016-1747-6
  Unlu G et al. Phenome-based approach identifies RIC1-linked Mendelian syndrome through zebrafish models, biobank associations and clinical studies. Nat Med 26:98-109 (2020) doi:10.1038/s41591-019-0705-y
